Reaction: nitrite (MNXM107) [side 1] + 3 menaquinol-8 (MNXM1368770) [side 2] + 2 H(+) (MNXM1) [side 2] = 3 menaquinone-8 (MNXM1370054) [side 2] + NH4(+) (MNXM729302) [side 1] + 2 H2O (WATER) [side 1]
Mass and charge balanced. Transport between compartments.

The same reaction in each source database:
- Rhea: 3 menaquinol-8(in) + nitrite(out) + 2 H(+)(out) = 3 menaquinone-8(in) + NH4(+)(out) + 2 H2O(out)
- ModelSEED: H+ [inside] + Nitrite [inside] + 3 Menaquinol 8 [outside] = 2 H2O [inside] + NH3 [inside] + 3 Menaquinone 8 [outside]
- VMH: 2 h [extracellular] + 3 Menaquinol 8 [cytosol] + Nitrite [extracellular] => 2 Water [extracellular] + 3 Menaquinone 8 [cytosol] + Ammonium [extracellular]
- VMH: 2 h [periplasm] + 3 Menaquinol 8 [cytosol] + Nitrite [periplasm] => 2 Water [periplasm] + 3 Menaquinone 8 [cytosol] + Ammonium [periplasm]

Names: nitrite Reductase (Menaquinole-8, periplasm); Nitrite reductase (Menaquinol-8); nitrite Reductase (Menaquinole-8); NTRED2

Source identifiers: Rhea 29163, ModelSEED rxn09019, ModelSEED rxn30503, VMH NO2rPmq, VMH NO2rPmqpp
MetaNetX MNXR195521
